Xenobiotic binding to PPARs dysregulating lipid metabolism and leading to liver steatosis
Homo sapiens pathway, WikiPathways WP5644
Classified as: liver disease pathway; hepatocyte

Molecular Adverse Outcome Pathway for AOP 529, "Xenobiotic binding to peroxisome proliferator-activated receptors (PPARs) causes dysregulation of lipid metabolism leading to liver steatosis". Key Event nodes and the relationships between them are from AOP-Wiki RDF 97191db (2026-08-01); the green pathway nodes are the molecular pathways mapped to each Key Event and approved in the molAOP Builder (snapshot 2026-08-13).

How the pathway is wired (the order is not curated; it follows the arrows of the diagram):
1. KE2226: Stressor binding PPAR isoforms -- [PPAR signaling]
2. KE2226: Stressor binding PPAR isoforms leads to KE2227: Disrupted PPAR isoform nuclear signaling
3. KE2227: Disrupted PPAR isoform nuclear signaling -- [PPAR signaling]
4. KE2227: Disrupted PPAR isoform nuclear signaling leads to KE2224: Dysregulation of transcriptional expression within PPAR signaling network
5. KE2224: Dysregulation of transcriptional expression within PPAR signaling network -- [PPAR signaling]
6. KE2224: Dysregulation of transcriptional expression within PPAR signaling network leads to KE179: Decrease, Fatty acid beta-oxidation
7. KE2224: Dysregulation of transcriptional expression within PPAR signaling network leads to KE2225: Disrupted Lipid Storage
8. KE179: Decrease, Fatty acid beta-oxidation -- [Fatty acid beta-oxidation]
9. KE179: Decrease, Fatty acid beta-oxidation leads to KE2225: Disrupted Lipid Storage
10. KE2225: Disrupted Lipid Storage -- [Lipid metabolism pathway]
11. KE2225: Disrupted Lipid Storage -- [Fatty acid and lipoprotein transport in hepatocytes]
12. KE2225: Disrupted Lipid Storage leads to KE327: Accumulation, Fatty acid
13. KE2225: Disrupted Lipid Storage leads to KE291: Accumulation, Triglyceride
14. KE327: Accumulation, Fatty acid -- [Fatty acid beta-oxidation]
15. KE327: Accumulation, Fatty acid -- [Fatty acid biosynthesis]
16. KE327: Accumulation, Fatty acid -- [Fatty acid transporters]
17. KE327: Accumulation, Fatty acid leads to KE291: Accumulation, Triglyceride
18. KE291: Accumulation, Triglyceride -- [Triacylglyceride synthesis]
19. KE291: Accumulation, Triglyceride -- [Fatty acid and lipoprotein transport in hepatocytes]
20. KE291: Accumulation, Triglyceride leads to KE459: Increase, Liver steatosis
21. KE459: Increase, Liver steatosis -- [Fatty acid beta-oxidation]
22. KE459: Increase, Liver steatosis -- [Lipid metabolism pathway]
23. KE459: Increase, Liver steatosis -- [Fatty acid transporters]
24. KE459: Increase, Liver steatosis -- [Fatty acid and lipoprotein transport in hepatocytes]

Linked pathways: Lipid metabolism pathway; PPAR signaling; Fatty acid beta-oxidation; Fatty acid and lipoprotein transport in hepatocytes; Fatty acid transporters; Fatty acid biosynthesis; Triacylglyceride synthesis
Notes on components:
- [Lipid metabolism pathway]: molAOP Builder mapping: high confidence, other connection; assessment relationship=None, basis=None, specificity=None, coverage=None; approved 2026-04-12T16:58:26.778742
- [PPAR signaling]: molAOP Builder mapping: high confidence, causative connection; assessment relationship=causative, basis=known, specificity=specific, coverage=complete; approved 2026-07-29T16:16:39.424626
- [Fatty acid beta-oxidation]: molAOP Builder mapping: medium confidence, undefined connection; assessment relationship=None, basis=None, specificity=None, coverage=None; approved 2026-04-12T16:58:52.473186
- [Fatty acid and lipoprotein transport in hepatocytes]: molAOP Builder mapping: high confidence, causative connection; assessment relationship=causative, basis=likely, specificity=includes, coverage=keysteps; approved 2026-07-29T16:51:24.931274
- [Fatty acid transporters]: molAOP Builder mapping: medium confidence, causative connection; assessment relationship=causative, basis=likely, specificity=includes, coverage=keysteps; approved 2026-07-29T16:51:24.931048
- [Lipid metabolism pathway]: molAOP Builder mapping: high confidence, other connection; assessment relationship=bidirectional, basis=known, specificity=includes, coverage=keysteps; approved 2026-07-29T16:16:37.189856
- [PPAR signaling]: molAOP Builder mapping: high confidence, causative connection; assessment relationship=causative, basis=likely, specificity=specific, coverage=keysteps; approved 2026-07-29T16:16:32.432695
- [Fatty acid beta-oxidation]: molAOP Builder mapping: high confidence, causative connection; assessment relationship=causative, basis=known, specificity=includes, coverage=keysteps; approved 2026-07-29T16:51:24.931201
- [Fatty acid transporters]: molAOP Builder mapping: medium confidence, undefined connection; assessment relationship=None, basis=None, specificity=None, coverage=None; approved 2026-04-12T16:58:33.573911
- [Fatty acid beta-oxidation]: molAOP Builder mapping: high confidence, causative connection; assessment relationship=causative, basis=known, specificity=specific, coverage=complete; approved 2026-07-29T16:51:24.931999
- [Fatty acid biosynthesis]: molAOP Builder mapping: medium confidence, causative connection; assessment relationship=causative, basis=possible, specificity=includes, coverage=minor; approved 2026-07-29T16:51:24.931128
- [Triacylglyceride synthesis]: molAOP Builder mapping: high confidence, causative connection; assessment relationship=causative, basis=known, specificity=specific, coverage=keysteps; approved 2026-07-29T16:51:24.931348
- [PPAR signaling]: molAOP Builder mapping: high confidence, causative connection; assessment relationship=causative, basis=known, specificity=specific, coverage=complete; approved 2026-07-29T16:16:29.306513
- [Fatty acid and lipoprotein transport in hepatocytes]: molAOP Builder mapping: high confidence, other connection; assessment relationship=bidirectional, basis=likely, specificity=includes, coverage=keysteps; approved 2026-07-29T16:16:35.154467
- [Fatty acid and lipoprotein transport in hepatocytes]: molAOP Builder mapping: medium confidence, causative connection; assessment relationship=causative, basis=likely, specificity=includes, coverage=keysteps; approved 2026-07-29T16:50:50.246329
References:
- Martens M et al. (2022) Providing Adverse Outcome Pathways from the AOP-Wiki in a Semantic Web Format to Increase Usability and Accessibility of the Content Appl In Vitro Toxicol. PMID 35388368
- Martens M et al. (2018) Introducing WikiPathways as a Data-Source to Support Adverse Outcome Pathways for Regulatory Risk Assessment of Chemicals and Nanomaterials Front Genet. PMID 30622555